Menaquinone biosynthesis in Brucella abortus (strain S19)

Class: Quinol/quinone metabolism

Sub-pathway: menaquinol from 1,4-dihydroxy-2-naphthoate
Step 2 of 2: Ubiquinone/menaquinone biosynthesis C-methyltransferase UbiE, gene ubiE (BAbS19_II09540), UniProt B2SC50, EC 2.1.1.163, 2.1.1.201
  a 2-demethylmenaquinol + S-adenosyl-L-methionine = a menaquinol + S-adenosyl-L-homocysteine + H(+) [RHEA:42640]
  a 2-methoxy-6-(all-trans-polyprenyl)benzene-1,4-diol + S-adenosyl-L-methionine = a 5-methoxy-2-methyl-3-(all-trans-polyprenyl)benzene-1,4-diol + S-adenosyl-L-homocysteine + H(+) [RHEA:28286]
  Function: Methyltransferase required for the conversion of demethylmenaquinol (DMKH2) to menaquinol (MKH2) and the conversion of 2-polyprenyl-6-methoxy-1,4-benzoquinol (DDMQH2) to 2-polyprenyl-3-methyl-6-methoxy-1,4-benzoquinol (DMQH2).
  Evidence for the pathway: by sequence model
